Reaction: an L-asparaginyl-[tRNAAsn] + ADP + L-glutamate + phosphate = L-glutamine + ATP + L-aspartyl-tRNAAsn + H2O
Not balanced or not checked.
Compounds:
- an L-asparaginyl-[tRNAAsn] (MNXM163775; metacycM:Charged-ASN-tRNAs), C32H41N13O23P3*, charge -2, SMILES [*]OP(=O)([O-])OC[C@H]1O[C@@H](N2C=CC(N)=NC2=O)[C@H](O)[C@@H]1OP(=O)([O-])OC[C@H]1O[C@@H](N2C=CC(N)=NC2=O)[C@H](O)[C@@H]1OP(=O)([O-])OC[C@H]1O[C@@H](N2C=NC3=C(N)N=CN=C32)[C@H](OC(=O)[C@@H]([NH3+])CC(N)=O)[C@@H]1O
- ADP (MNXM40333; chebi:456216), C10H12N5O10P2, charge -3, SMILES NC1=NC=NC2=C1N=CN2[C@@H]1O[C@H](COP(=O)([O-])OP(=O)([O-])[O-])[C@@H](O)[C@H]1O
- L-glutamate (MNXM741173; chebi:29985), C5H8NO4, charge -1, SMILES [NH3+][C@@H](CCC(=O)[O-])C(=O)[O-]
- phosphate (MNXM9; chebi:43474), HO4P, charge -2, SMILES [H]OP(=O)([O-])[O-]
- L-glutamine (MNXM37; chebi:58359), C5H10N2O3, charge 0, SMILES NC(=O)CC[C@H]([NH3+])C(=O)[O-]
- ATP (MNXM3; chebi:30616), C10H12N5O13P3, charge -4, SMILES NC1=NC=NC2=C1N=CN2[C@@H]1O[C@H](COP(=O)([O-])OP(=O)([O-])OP(=O)([O-])[O-])[C@@H](O)[C@H]1O
- L-aspartyl-tRNAAsn (MNXM730171; seedM:cpd27374), C32H39N12O24P3*, charge -3, SMILES [*]OP(=O)([O-])OC[C@H]1O[C@@H](N2C=CC(N)=NC2=O)[C@H](O)[C@@H]1OP(=O)([O-])OC[C@H]1O[C@@H](N2C=CC(N)=NC2=O)[C@H](O)[C@@H]1OP(=O)([O-])OC[C@H]1O[C@@H](N2C=NC3=C(N)N=CN=C32)[C@H](OC(=O)[C@@H]([NH3+])CC(=O)[O-])[C@@H]1O
- H2O (WATER; mnx:WATER), H2O, charge 0, SMILES [H]O[H]

The same reaction in each source database:
- ModelSEED: H2O + ATP + L-Glutamine + L-aspartyl-tRNAAsn = ADP + Phosphate + L-Glutamate + 2 H+ + Charged-ASN-tRNAs

Names: Asn-tRNAAsn:L-glutamine amido-ligase (ADP-forming); 6.3.5.6-RXN.c; Asp-AdT; Asp-tRNAAsn amidotransferase; asparaginyl-tRNA synthase (glutamine-hydrolysing); aspartyl-tRNAAsn amidotransferase; aspartyl-tRNAAsn:L-glutamine amido-ligase (ADP-forming); asparaginyl-tRNA synthase (glutamine-hydrolyzing)
EC numbers: 6.3.5.6 (asparaginyl-tRNA synthase (glutamine-hydrolyzing))
Source identifiers: ModelSEED rxn19013
MetaNetX MNXR175241
